An enzyme

[Reaction]
- NADH + H+ + O2 = NAD+ + H2O2

[Reactions in KEGG]
- NADH + H+ + Oxygen <=> NAD+ + Hydrogen peroxide (R07171)

[Substrates]
- NADH; H+; O2

[Products]
- NAD+; H2O2

Name of this enzyme: NADH oxidase (H2O2-forming)
EC 1.6.3.3
Class: Oxidoreductases > Acting on NADH or NADPH > With oxygen as acceptor
Systematic name: NADH:oxygen oxidoreductase (H2O2-forming)
Also called: NOX-1; H2O2-forming NADH oxidase

[Comment]
- A flavoprotein (FAD). The bacterium Streptococcus mutans contains two distinct NADH oxidases, a H2O2-forming enzyme and a H2O-forming enzyme (cf. EC 1.6.3.4, NADH oxidase (H2O-forming)) [1]. The enzymes from the anaerobic archaea Methanocaldococcus jannaschii [6] and Pyrococcus furiosus [3] also produce low amounts of H2O. Unlike EC 1.6.3.1 (NAD(P)H oxidase) it has no activity towards NADPH.

[Orthologs]
- NADH oxidase (H2O2-forming) (nox1, K17870)

[History]
- EC 1.6.3.3 created 2013

[References]
- Higuchi M et al. Identification of two distinct NADH oxidases corresponding to H2O2-forming oxidase and H2O-forming oxidase induced in Streptococcus mutans. J Gen Microbiol 139:2343-51 (1993) PMID:8254304
- Ward DE et al. The NADH oxidase from Pyrococcus furiosus. Implications for the protection of anaerobic hyperthermophiles against oxidative stress. Eur J Biochem 268:5816-23 (2001) PMID:11722568
- Kengen SW et al. Molecular characterization of H2O2-forming NADH oxidases from Archaeoglobus fulgidus. Eur J Biochem 270:2885-94 (2003) PMID:12823559
- Yang X and Ma K. Characterization of an exceedingly active NADH oxidase from the anaerobic hyperthermophilic bacterium Thermotoga maritima. J Bacteriol 189:3312-7 (2007) PMID:17293421
- Hirano J et al. Purification and characterization of thermostable H2O2-forming NADH oxidase from  2-phenylethanol-assimilating Brevibacterium sp. KU1309. Appl Microbiol Biotechnol 80:71-8 (2008) PMID:18521590
- Case CL et al. Characterization of an NADH oxidase of the flavin-dependent disulfide reductase family from Methanocaldococcus jannaschii. Microbiology 155:69-79 (2009) PMID:19118348
